A drug

Properties
* Formula: C14H12O4
* Exact mass: 244.0736
* Mol weight: 244.24

Efficacy
* Ultraviolet screen

Name of this drug: Dioxybenzone (USP/INN)
KEGG drug D03853

Comment
* Component of Solaquin forte (TN)
* Same as: C14283

Cross-references
* CAS: 131-53-3
* PubChem: 17397938
* LigandBox: D03853
* NIKKAJI: J5.560C
